MNXR122241: palmitoyl-[glycerolipid] 7-desaturase

Reaction: 2 a reduced ferredoxin [iron-sulfur] cluster + 2 H(+) + O2 + 1-(9Z,12Z-octadecadienoyl)-2-hexadecanoyl-3-beta-D-galactosyl-sn-glycerol = 2 an oxidized ferredoxin [iron-sulfur] cluster + 1-18:2-2-16:1-monogalactosyldiacylglycerol + 2 H2O
Mass and charge balanced.
Compounds:
- a reduced ferredoxin [iron-sulfur] cluster (MNXM169; metacycM:Reduced-ferredoxins), Fe2S2*8, charge 1, SMILES [*][*][Fe+2]1([*][*])[S-2][Fe+3]([*][*])([*][*])[S-2]1
- H(+) (MNXM1; mnx:PROTON), H, charge 1, SMILES [H+]
- O2 (MNXM735438; chebi:15379), O2, charge 0, SMILES O=O
- 1-(9Z,12Z-octadecadienoyl)-2-hexadecanoyl-3-beta-D-galactosyl-sn-glycerol (MNXM7974; slm:000500531), C43H78O10, charge 0, SMILES CCCCC/C=C\C/C=C\CCCCCCCC(=O)OC[C@H](CO[C@@H]1O[C@H](CO)[C@H](O)[C@H](O)[C@H]1O)OC(=O)CCCCCCCCCCCCCCC
- an oxidized ferredoxin [iron-sulfur] cluster (MNXM178; metacycM:Oxidized-ferredoxins), Fe2S2*8, charge 2, SMILES [*][*][Fe+3]1([*][*])[S-2][Fe+3]([*][*])([*][*])[S-2]1
- 1-18:2-2-16:1-monogalactosyldiacylglycerol (MNXM6593; metacycM:CPD-8075), C43H76O10, charge 0, SMILES CCCCC/C=C\C/C=C/CCCCCCCC(=O)OC[C@H](CO[C@@H]1O[C@H](CO)[C@H](O)[C@H](O)[C@H]1O)OC(=O)CCCCC/C=C\CCCCCCCC
- H2O (WATER; mnx:WATER), H2O, charge 0, SMILES [H]O[H]
EC numbers: 1.14.19.42 (palmitoyl-[glycerolipid] 7-desaturase)

The same reaction in each source database:
- MetaCyc RXN-8304: 1-18:2-2-16:0-monogalactosyldiacylglycerol + dioxygen + 2 a reduced ferredoxin [iron-sulfur] cluster + 2 H+ => 1-18:2-2-16:1-monogalactosyldiacylglycerol + 2 H2O + 2 an oxidized ferredoxin [iron-sulfur] cluster
